Class: enzyme

Ligands:
1. Approved drug: abrocitinib (inhibitor, inhibition; pIC50 6.1; human; PMID 29298069)
2. Approved drug: baricitinib (inhibitor, inhibition; pIC50 8.1; human; PMID 24417533)
3. Approved drug: baricitinib (inhibitor, inhibition; pIC50 8.2; human; PMID 20363976)
4. Approved drug: bezacitinib (inhibitor, inhibition; pIC50 9.7; human)
5. Approved drug: brepocitinib (inhibitor, inhibition; pIC50 7.1; human; PMID 30113844)
6. Approved drug: delgocitinib (inhibitor, inhibition, non-selective; pIC50 8.6; human; PMID 32511913)
7. Approved drug: delgocitinib (inhibitor, inhibition; pKi 8.8; human; PMID 25387665)
8. Approved drug: deuruxolitinib (inhibitor, inhibition; human)
9. Approved drug: fedratinib (inhibitor, inhibition; pIC50 8.5; human; PMID 21106455, 18394554)
10. Approved drug: filgotinib (inhibitor, inhibition; pIC50 7.5; human; PMID 24006460)
11. Approved drug: filgotinib (inhibitor, inhibition; pIC50 5.6; human; PMID 24417533)
12. Approved drug: golidocitinib (inhibitor, inhibition; pIC50 4.8; human; PMID 32297743)
13. Approved drug: ivarmacitinib (inhibitor, inhibition; pIC50 8.3; human)
14. Approved drug: momelotinib (inhibitor, inhibition; pIC50 8.9; human; PMID 28188131)
15. Approved drug: momelotinib (inhibitor, inhibition; pIC50 7.7; human; PMID 19295546)
16. Approved drug: pacritinib (inhibitor, inhibition; pIC50 7.6; human; PMID 21604762)
17. Approved drug: peficitinib (inhibitor, inhibition; pIC50 8.3; human; PMID 28117214)
18. Approved drug: repotrectinib (inhibitor, inhibition; pIC50 9.0; human; PMID 30093503)
19. Approved drug: rovadicitinib (inhibitor, inhibition; pIC50 7.7; human)
20. Approved drug: ruxolitinib (inhibitor, inhibition; pIC50 8.6-9.6; human; PMID 20130243, 23061660)
21. Approved drug: ruxolitinib (inhibitor, inhibition; pIC50 8.1; human; PMID 24417533)
22. Approved drug: tofacitinib (inhibitor, inhibition; pIC50 7.1; human; PMID 24417533)
23. Approved drug: upadacitinib (inhibitor, inhibition; pIC50 6.9; human)
24. AC430 (inhibitor, inhibition, selective; human)
25. AT-9283 (inhibitor, inhibition; pIC50 8.9; human; PMID 19143567)
26. AZ960 (inhibitor, inhibition, selective; pKi 9.4; human; PMID 18775810)
27. AZD1480 (inhibitor, inhibition; pIC50 8.1; human; PMID 18775810)
28. BIIB068 (inhibitor, inhibition; pKd 6.3; human; PMID 32696648)
29. BMS-911543 (inhibitor, inhibition; pIC50 9.0; human; PMID 22015772)
30. CEE321 (inhibitor, inhibition, family selective; pIC50 7.3; human; PMID 36657024)
31. CEP-33779 (inhibitor, inhibition, selective; pIC50 8.7; human; PMID 22594690)
32. GDC-0214 (inhibitor, inhibition; pKi 9.2; human; PMID 30463918)
33. GSK2646264 (inhibitor, inhibition; pIC50 5.0; human; PMID 30249354)
34. HG-10-102-01 (inhibitor, inhibition; pKi 5.5; human; PMID 22591441)
35. JAK inhibitor 17b (inhibitor, inhibition; pIC50 8.4; human; PMID 30460842)
36. JAK inhibitor 20a (inhibitor, inhibition; pIC50 7.5; human; PMID 30460842)
37. JAK inhibitor I (inhibitor, inhibition; pIC50 9.0; human; PMID 11934592)
38. JAK3 inhibitor 32 (inhibitor, inhibition; pIC50 5.5; human; PMID 30423248)
39. JAK3 inhibitor 34 (inhibitor, inhibition; pIC50 5.2; human; PMID 30423248)
40. JAK3 inhibitor II (inhibitor, inhibition; pIC50 5.0; human; PMID 18094329)
41. JNJ-7706621 (inhibitor, binding; pKd 6.3; human; PMID 28626521)
42. JNJ-7706621 (inhibitor, binding; pKd 6.3; human; PMID 35653642)
43. JNJ-7706621 (inhibitor, inhibition; pIC50 7.0; human; PMID 28626521)
44. LASW1393 (inhibitor, inhibition; pIC50 8.8; human; PMID 31609613)
45. PF-06263276 (inhibitor, inhibition, family selective; pIC50 7.6; human; PMID 27983835)
46. PF-956980 (inhibitor, inhibition, non-selective; pIC50 8.1; human; PMID 32352776)
47. RG-1530 (inhibitor, inhibition; pKd 7.5; human; PMID 20814247)
48. RGB-286638 (inhibitor, inhibition; pIC50 7.3; human; PMID 23807770)
49. SAR-20347 (inhibitor, inhibition; pIC50 6.1; human; PMID 25156366)
50. SDC-1801 (inhibitor, inhibition; pIC50 7.3; human)
51. TYK2 inhibitor 14l (inhibitor, inhibition; pIC50 6.8; human; PMID 33593051)
52. WXFL10203614 (inhibitor, inhibition; pIC50 7.0-8.0; human)
53. XL019 (inhibitor, inhibition; pIC50 8.7; human; PMID 23127890)
54. cerdulatinib (inhibitor, inhibition, non-selective; pIC50 8.2; human; PMID 25253883)
55. compound 1 [WO2024229295] (inhibitor, inhibition; pKd 8.0; human)
56. compound 11 [PMID: 35653642] (inhibitor, binding; pKd 7.1; human; PMID 35653642)
57. compound 11 [PMID: 35653642] (inhibitor, binding; pKd 5.5; human; PMID 35653642)
58. compound 13 [PMID: 35653642] (inhibitor, binding; pKd 5.2; human; PMID 35653642)
59. compound 13 [PMID: 35653642] (inhibitor, binding; pKd 7.5; human; PMID 35653642)
60. compound 13ac [PMID: 33256400] (inhibitor, inhibition; pIC50 8.5; human; PMID 33256400)
61. compound 19a [PMID: 24359159] (inhibitor, inhibition; pIC50 8.5; human; PMID 24359159)
62. compound 1d [PMID: 21493067] (inhibitor, inhibition, selective; pIC50 9.0; human; PMID 21493067)
63. compound 25ap [PMID: 37796543] (inhibitor, inhibition; pIC50 8.7; human; PMID 37796543)
64. compound 30 [PMID: 37057760] (inhibitor, inhibition; pIC50 8.1; human; PMID 37057760)
65. compound 8l [PMID: 36053746] (inhibitor, inhibition; pIC50 7.8; human; PMID 36053746)
66. decernotinib (inhibitor, inhibition; pIC50 7.6; human; PMID 24417533)
67. decernotinib (inhibitor, inhibition; pIC50 6.2; human; PMID 24417533)
68. embricitinib (inhibitor, inhibition; pIC50 8.4; human)
69. emzeltrectinib (inhibitor, inhibition; pIC50 7.0; human)
70. fadeucravacitinib (inhibitor, inhibition; pIC50 5.5; human)
71. faronoltinib (inhibitor, inhibition; pIC50 9.1; human; PMID 31670517)
72. gandotinib (inhibitor, inhibition; pIC50 8.4; human; PMID 23584399)
73. girocitinib (inhibitor, inhibition; pIC50 6.0-7.0; human)
74. gusacitinib (inhibitor, inhibition; pIC50 7.3; human)
75. ilginatinib (inhibitor, inhibition; pIC50 9.1; human; PMID 22829185)
76. itacitinib (inhibitor, inhibition; pIC50 7.0; human)
77. itacnosertib (inhibitor, inhibition; pIC50 6.0; human)
78. izencitinib (inhibitor, inhibition; pKi 10.0; human)
79. londamocitinib (inhibitor, inhibition; pIC50 5.9; human)
80. lorpucitinib (inhibitor, inhibition; pIC50 8.1; human)
81. nezulcitinib (inhibitor, inhibition, non-selective; pKi 10.5; human)
82. oclacitinib (inhibitor, inhibition, non-selective; pIC50 7.8; human)
83. ropsacitinib (inhibitor, inhibition; pIC50 7.1; human; PMID 32787094)
84. safimaltib (inhibitor, inhibition; pIC50 6.0-6.5; human)
85. soficitinib (inhibitor, inhibition; pIC50 8.9; human)
86. solcitinib (inhibitor, inhibition; pIC50 7.2; human)
87. tinengotinib (inhibitor, inhibition; pIC50 9.1; human)
88. zemprocitinib (inhibitor, inhibition; pIC50 6.8; human)
89. zotiraciclib (inhibitor, inhibition; pIC50 7.1-7.7; human; PMID 22148278, 21860433)
90. SJ988497 (binding; pKd 9.5; human; PMID 34110416)

Target: Janus kinase 2
Family: Janus kinase (JakA) family
Genes: human JAK2; mouse Jak2; rat Jak2